Reaction: 5,8-dihydroxypsoralen = 8-hydroxybergapten + a demethylated methyl acceptor
Not balanced or not checked.
Compounds:
- 5,8-dihydroxypsoralen (MNXM487537; seedM:cpd28800)
- 8-hydroxybergapten (MNXM489598; seedM:cpd28801)
- a demethylated methyl acceptor (MNXM96057; metacycM:Demethylated-methyl-acceptors), H4*, charge 0, SMILES [H][*]([H])([H])[H]

The same reaction in each source database:
- ModelSEED: 5,8-dihydroxypsoralen = Demethylated-methyl-acceptors + 8-hydroxybergapten

Names: RXN-9328.c

Source identifiers: ModelSEED rxn28482
MetaNetX MNXR178343
